JAKMIP1-DT (Homo sapiens): relations recorded in Comparative Toxicogenomics Database

JAKMIP1-DT is affected by 4,4'-sulfonyldiphenol [PMID 31601247]; bisphenol A [PMID 31601247]; bisphenol F [PMID 31601247]; ethylparaben [PMID 37690743]; fulvestrant [PMID 31601247].